Organism: Campylobacter jejuni subsp. jejuni serotype O:2 (strain ATCC 700819 / NCTC 11168)

Member: Apolipoprotein N-acyltransferase, gene lnt (Cj1095), UniProt Q9PNJ9, EC 2.3.1.269
  N-terminal S-1,2-diacyl-sn-glyceryl-L-cysteinyl-[lipoprotein] + a glycerophospholipid = N-acyl-S-1,2-diacyl-sn-glyceryl-L-cysteinyl-[lipoprotein] + a 2-acyl-sn-glycero-3-phospholipid + H(+) [RHEA:48228]
  Location: Cell inner membrane; Multi-pass membrane protein
  Function: Catalyzes the phospholipid dependent N-acylation of the N-terminal cysteine of apolipoprotein, the last step in lipoprotein maturation.
  Evidence for the pathway: by sequence model

Pathway: lipoprotein biosynthesis (N-acyl transfer) (protein modification) in Campylobacter jejuni subsp. jejuni serotype O:2 (strain ATCC 700819 / NCTC 11168).
